Stra6l (MGI:MGI:1921402)
GO-CAM causal activity model. Organism: Mus musculus.

Annotated activities:
- Stra6l acts causally upstream of or within retinol transport [genetic interaction: PMID 23105095]
- Stra6l acts causally upstream of or within vitamin A import into cell (occurs in hepatocyte) [mutant phenotype: PMID 23105095]
- Stra6l has protein binding; input Rbp4 [physical interaction: PMID 23105095]
Other statements:
- Stra6l (located in plasma membrane) [direct assay: PMID 23105095]